Regulon: PRMT3 regulon
Species: Arabidopsis thaliana
Database: AGRIS AtRegNet
Regulator gene: AT3G12270, protein arginine methyltransferase 3

Targets (1):
- REV (AT5G60690), Homeobox-leucine zipper family protein / lipid-binding START domain-containing protein: direct, Taylor-Teeples et al. 2014, PMID 25533953
